farnesyl pyrophosphate
Oryctolagus cuniculus, Comparative Toxicogenomics Database, MeSH C004808

Interactions in context:
- farnesyl pyrophosphate inhibits the reaction [Simvastatin results in increased expression of NOS1 mRNA] (PMID 18441251)
